Memantine
Mus musculus, Comparative Toxicogenomics Database, MeSH D008559

Interactions in context:
- Memantine inhibits the reaction [Lipopolysaccharides results in decreased expression of ARC protein] (PMID 34474083)
- Memantine inhibits the reaction [Lipopolysaccharides results in increased expression of CAPN1 protein] (PMID 34474083)
- Memantine inhibits the reaction [Lipopolysaccharides results in increased expression of CASP1 protein] (PMID 34474083)
- Memantine inhibits the reaction [Ethanol results in increased expression of and results in increased activity of CASP3 protein] (PMID 29800586)
- Memantine inhibits the reaction [Lipopolysaccharides results in decreased expression of DLG4 protein] (PMID 34474083)
- Memantine inhibits the reaction [Lipopolysaccharides results in increased expression of GFAP protein] (PMID 34474083)
- Memantine inhibits the reaction [Sevoflurane results in increased expression of GRIN2A protein] (PMID 38070654)
- Memantine inhibits the reaction [Lipopolysaccharides results in increased phosphorylation of GRIN2B protein] (PMID 34474083)
- Memantine inhibits the reaction [Sevoflurane results in increased expression of GRIN2B protein] (PMID 38070654)
- Memantine inhibits the reaction [Lipopolysaccharides results in increased expression of IL1B protein] (PMID 34474083)
- Memantine inhibits the reaction [Lipopolysaccharides results in increased expression of NLRP3 protein] (PMID 34474083)
- [lipopolysaccharide, Escherichia coli O111 B4 co-treated with Okadaic Acid co-treated with Fingolimod Hydrochloride co-treated with Memantine] results in increased expression of PPP2CA mRNA (PMID 33069748)
- [lipopolysaccharide, Escherichia coli O111 B4 co-treated with Okadaic Acid co-treated with Fingolimod Hydrochloride co-treated with Memantine] results in increased expression of PPP2CA protein (PMID 33069748)
- Memantine inhibits the reaction [Lipopolysaccharides results in increased expression of TNF protein] (PMID 34474083)

Effects on cell and tissue processes:
- Memantine inhibits the reaction [Ethanol results in increased apoptotic process], in Hippocampus, Dentate Gyrus (PMID 29800586)
- Memantine inhibits the reaction [Lipopolysaccharides affects behavior] (PMID 34474083)
- Memantine inhibits the reaction [[Lipopolysaccharides affects behavior] which results in decreased voluntary musculoskeletal movement] (PMID 34474083)
- Memantine inhibits the reaction [[Sevoflurane affects calcium ion homeostasis] which results in increased abundance of Calcium], in CA1 Region, Hippocampal (PMID 38070654)
- [Memantine co-treated with methylatropine] inhibits the reaction [Paraoxon affects excitatory postsynaptic potential], in Hippocampus, Pyramidal Cells (PMID 27108687)
- Memantine inhibits the reaction [Paraoxon affects excitatory postsynaptic potential], in Hippocampus, Pyramidal Cells (PMID 27108687)
- Memantine inhibits the reaction [Ethanol results in decreased memory] (PMID 29800586)
- Memantine inhibits the reaction [Sevoflurane results in increased necroptotic process], in CA1 Region, Hippocampal (PMID 38070654)
- [lipopolysaccharide, Escherichia coli O111 B4 co-treated with Okadaic Acid co-treated with Fingolimod Hydrochloride co-treated with Memantine] results in increased negative regulation of cell population proliferation, in Microglia, Cell Line, Transformed (PMID 33069748)
- Memantine results in decreased NMDA selective glutamate receptor signaling pathway, in Hippocampus (PMID 34474083)
- Memantine inhibits the reaction [[lipopolysaccharide, Escherichia coli O111 B4 co-treated with Okadaic Acid co-treated with Fingolimod Hydrochloride] results in decreased nucleus organization], in Microglia, Cell Line, Transformed (PMID 33069748)
- Memantine inhibits the reaction [Lipopolysaccharides results in increased positive regulation of astrocyte activation], in Hippocampus (PMID 34474083)
- Memantine inhibits the reaction [2,4-diaminobutyric acid results in increased positive regulation of neuron death], in Cerebral Cortex, Neurons, Neuroglia, Cells, Cultured (PMID 32585217)
- Memantine inhibits the reaction [Lipopolysaccharides results in increased positive regulation of NLRP3 inflammasome complex assembly], in Hippocampus (PMID 34474083)
- [lipopolysaccharide, Escherichia coli O111 B4 co-treated with Okadaic Acid co-treated with Fingolimod Hydrochloride co-treated with Memantine] results in increased positive regulation of protein serine/threonine phosphatase activity, in Microglia, Cell Line, Transformed (PMID 33069748)
- [Memantine co-treated with methylatropine] inhibits the reaction [Paraoxon affects regulation of neuronal action potential], in Hippocampus (PMID 27108687)
- Memantine inhibits the reaction [Paraoxon affects regulation of neuronal action potential], in Hippocampus (PMID 27108687)
- Memantine inhibits the reaction [Paraoxon affects regulation of resting membrane potential], in Hippocampus (PMID 27108687)
- Memantine results in decreased viral life cycle, in Central Nervous System (PMID 24227863)
